Mesenchymal stem cells (MSCs) may have both growth inhibitory and stimulatory effects on tumours
Stem cells as vectors for antitumour therapy. Michael R Loebinger, et al. Thorax. ;65(4):362-369. PMC3401681, F3

Mesenchymal stem cells (MSCs) may have both growth inhibitory and stimulatory effects on tumours. The literature is divided on the impact that MSCs have on tumour growth with both (A) growth stimulatory and (B) inhibitory effects described. (A) Possible mechanisms for increased tumour proliferation include (i) reduced immunosurveillance secondary to MSC-induced T cell, B cell and natural killer (NK) cell suppression; (ii) promotion of motility, invasion and metastasis of cancer cells by CCL5 release; and (iii) interleukin 6 (IL6) release leading to STAT-3 phosphorylation and tumour cell proliferation. (B) Possible mechanisms for tumour inhibition include (i) promotion of cancer cell cycle arrest and apoptosis; (ii) inhibition of Akt activity; (iii) downregulation of nuclear factor κB (NFκB); and (iv) downregulation of the Wnt pathway by the release of the soluble inhibitor Dickkopf1 (DKK1), both of which reduce cancer cell proliferation.

Automatic matches of the figure's words to Homo sapiens gene names (unchecked): MSC, STAT3, IL6
Automatic matches of the figure's words to Mus musculus gene names (unchecked): Msc, Stat3, Il6
